Causal activity model. Organism: Homo sapiens.

1. SUMO-ubiquitin ligase activity, enabled by TRIM60 [direct assay: PMID 33184450]
   input: TAB2 [PMID 33184450]
   occurs in: cytoplasm [PMID 33184450]
   part of: negative regulation of non-canonical NF-kappaB signal transduction [PMID 33184450]
   directly negatively regulates (-) step 2 (TAB2 molecular adaptor activity) [direct assay: PMID 33184450]

2. molecular adaptor activity, enabled by TAB2 [direct assay: PMID 10882101]
   input: MAP3K7 [PMID 10882101]; TRAF6 [PMID 10882101]
   occurs in: cytoplasm [PMID 10882101]
   part of: non-canonical NF-kappaB signal transduction [PMID 33184450]
   provides input for step 3 (TRAF6 ubiquitin protein ligase activity) [direct assay: PMID 10882101]

3. ubiquitin protein ligase activity, enabled by TRAF6 [direct assay: PMID 15465037]
   input: MAP3K7 [PMID 20038579]
   occurs in: cytoplasm [PMID 16378096]
   part of: protein K63-linked ubiquitination (part of canonical NF-kappaB signal transduction) [PMID 20038579]
   directly positively regulates (+) step 4 (MAP3K7 MAP kinase kinase kinase activity) [direct assay: PMID 15465037]

4. MAP kinase kinase kinase activity, enabled by MAP3K7 [direct assay: PMID 11460167]
   occurs in: cytoplasm [PMID 12242293]
   part of: canonical NF-kappaB signal transduction [PMID 10882101]

Gene products: MAP3K7, TAB2, TRAF6, TRIM60

Model: TRIM60-mediated inhibition of NF-kappa-B signaling via TAB2 SUMOylation (Human)